kcnk13a (ZFIN:ZDB-GENE-080219-46)
GO-CAM causal activity model. Organism: Danio rerio.

Annotated activities:
- kcnk13a has not outward rectifier potassium channel activity [direct assay: PMID 30472253]